inhibin, alpha
KEGG ortholog K05500
Symbol: INHA

Pathways
Cytokine-cytokine receptor interaction (map04060)
map04900 (map04900)

Functional classification
KEGG Orthology (KO) > Brite Hierarchies > Protein families: signaling and cellular processes > Cytokines and neuropeptides
Cytokines and neuropeptides > Cytokines > Transforming growth factors (RSTK binding)

Genes in model organisms
Homo sapiens (human): INHA
Mus musculus (house mouse): Inha
Rattus norvegicus (rat): Inha
Danio rerio (zebrafish): inha

References
Albano RM et al. Activins are expressed in preimplantation mouse embryos and in ES and EC cells and are regulated on their differentiation. Development 117:711-23 (1993) PMID:8330535
Matzuk MM et al. Alpha-inhibin is a tumour-suppressor gene with gonadal specificity in mice. Nature 360:313-9 (1992) PMID:1448148
